The central metabolic pathways leading to n-butanol in E
Systematic engineering of the central metabolism in Escherichia coli for effective production of n-butanol. Mukesh Saini, et al. Biotechnol Biofuels. 2016;9:69. PMC4799531, F1

The central metabolic pathways leading to n-butanol in E. coli. The dotted lines denote the heterologous pathways. The CoA-dependent synthetic pathway of n-butanol is composed of heterologous phaA, hbd, crt, ter, and adhE2 genes as shown. Three metabolite nodes including G6P, pyruvate, and acetyl-CoA are targeted for engineering and marked. The genes involved in the metabolic pathways: aceEF-lpdA*, pyruvate dehydrogenase complex; adhE, aldehyde-alcohol dehydrogenase; adhE2, butyraldehyde-butanol dehydrogenase; crt, crotonese; gltA, citrate synthase; hbd, 3-hydroxybutyryl-CoA dehydrogenase; ldhA, lactate dehydrogenase; fdh1, formate dehydrogenase; frdA, subunit of fumarate reductase; pflB, pyruvate formate-lyase; pgi, phosphoglucose isomerase; pgl, lactonase; phaA, acetoacetyl-CoA thiolase; pta, phosphate acetyltransferase; ter, trans-enoyl-CoA reductase; udhA, transhydrogenase; zwf, glucose-6-phosphate dehydrogenase. The deleted genes are indicated by “X”. Abbreviations: Ace acetate; EtOH ethanol; F6P fructose-6-phosphate; Lac lactate; For formate; G6P glucose-6-phosphate; Glc glucose; OAA oxaloacetate; PEP phosphoenolpyruvate; 3-PGA 3-phosphoglyceraldehyde; Pyr pyruvate; Suc succinate

Automatic matches of the figure's words to Homo sapiens gene names (unchecked): ACE, HBD
